Organism: Erwinia tasmaniensis (strain DSM 17950 / CFBP 7177 / CIP 109463 / NCPPB 4357 / Et1/99)

Sub-pathway: lipid IV(A) from (3R)-3-hydroxytetradecanoyl-[acyl-carrier-protein] and UDP-N-acetyl-alpha-D-glucosamine
Step 1 of 6: Acyl-[acyl-carrier-protein]--UDP-N-acetylglucosamine O-acyltransferase, gene lpxA (ETA_09020), UniProt B2VHX8, EC 2.3.1.129
  a (3R)-hydroxyacyl-[ACP] + UDP-N-acetyl-alpha-D-glucosamine = a UDP-3-O-[(3R)-3-hydroxyacyl]-N-acetyl-alpha-D-glucosamine + holo-[ACP] [RHEA:67812]
  Location: Cytoplasm
  Evidence for the pathway: by sequence model
Step 2 of 6: UDP-3-O-acyl-N-acetylglucosamine deacetylase, gene lpxC (ETA_07610), UniProt B2VD67, EC 3.5.1.108
  a UDP-3-O-[(3R)-3-hydroxyacyl]-N-acetyl-alpha-D-glucosamine + H2O = a UDP-3-O-[(3R)-3-hydroxyacyl]-alpha-D-glucosamine + acetate [RHEA:67816]
  Cofactors: Zn(2+)
  Evidence for the pathway: by sequence model
Step 5 of 6: Lipid-A-disaccharide synthase, gene lpxB (ETA_09030), UniProt B2VHX9, EC 2.4.1.182
  2-N,3-O-bis[(3R)-3-hydroxytetradecanoyl]-alpha-D-glucosaminyl 1-phosphate + UDP-2-N,3-O-bis[(3R)-3-hydroxytetradecanoyl]-alpha-D-glucosamine = lipid A disaccharide (E. coli) + UDP + H(+) [RHEA:22668]
  a lipid X + a UDP-2-N,3-O-bis[(3R)-3-hydroxyacyl]-alpha-D-glucosamine = a lipid A disaccharide + UDP + H(+) [RHEA:67828]
  Function: Condensation of UDP-2,3-diacylglucosamine and 2,3-diacylglucosamine-1-phosphate to form lipid A disaccharide, a precursor of lipid A, a phosphorylated glycolipid that anchors the lipopolysaccharide to the outer membrane of the cell.
  Evidence for the pathway: by sequence model
Step 6 of 6: Tetraacyldisaccharide 4'-kinase, gene lpxK (ETA_21380), UniProt B2VC73, EC 2.7.1.130
  a lipid A disaccharide + ATP = a lipid IVA + ADP + H(+) [RHEA:67840]
  Evidence for the pathway: by sequence model

Pathway: lipid IV(A) biosynthesis (glycolipid biosynthesis) in Erwinia tasmaniensis (strain DSM 17950 / CFBP 7177 / CIP 109463 / NCPPB 4357 / Et1/99).
